Ctla2b (MGI:MGI:88555)
Organism: Mus musculus
Type: Gene Ontology causal activity model

Annotated activities:
- Ctla2b has cysteine-type endopeptidase inhibitor activity [author statement supported by traceable reference: PMID 14681235]
- Ctla2b has protein binding; input Ctsl [physical interaction: PMID 14681235]